Carbapenem biosynthesis in Rhodotorula toruloides
Subsystem of rhto, a genome-scale metabolic model of Rhodotorula toruloides. It holds 2 reactions and 2 genes.

reaction | equation | compartment | EC | gene rule | PMID
glutamate 5-kinase | ATP + L-glutamate -> ADP + L-gamma-glutamyl phosphate | cytoplasm | 2.7.2.11 | RHTO_02811 | -
glutamate-5-semialdehyde dehydrogenase | H+ + L-gamma-glutamyl phosphate + NADPH -> L-glutamic 5-semialdehyde + NADP(+) + phosphate | cytoplasm | 1.2.1.41 | RHTO_05993 | -